F13B (Homo sapiens): relations recorded in HumanCyc
Pathway Commons derived these pairs by rule from the database's reactions. Any PMIDs belong to those reactions, and may not test the pair.

F13B catalyses a step that follows the step catalysed by ABHD14B [PMID 21742792, 31478652]; PARK7 [PMID 21742792, 25416785].
F13B catalyses a step that precedes the step catalysed by CPS1 [PMID 6249820, 7248316, 21742792]; GLUL [PMID 8551033, 9359847, 21742792]; GMPR [PMID 21742792]; GMPR2 [PMID 21742792]; GNPDA1 [PMID 21742792]; GNPDA2 [PMID 21742792].
F13B controls consumption of L-glutaminyl-peptide [PMID 21742792].
F13B controls production of ammonium [PMID 21742792].
F13B is in a complex with F13A1 [PMID 12524220, 14681455, 27363989].